Signalling family: FN1 signalling
Organism: Mus musculus
Source: CellChatDB v2

Ligand -> receptor pairs (+ joins subunits):
1. Fn1 -> Itga3+Itgb1 (ecm-receptor; KEGG: mmu04512)
2. Fn1 -> Itga4+Itgb1 (ecm-receptor; KEGG: mmu04512)
3. Fn1 -> Itga5+Itgb1 (ecm-receptor; KEGG: mmu04512)
4. Fn1 -> Itga8+Itgb1 (ecm-receptor; KEGG: mmu04512)
5. Fn1 -> Itgav+Itgb1 (ecm-receptor; KEGG: mmu04512)
6. Fn1 -> Itga4+Itgb7 (ecm-receptor; KEGG: mmu04512)
7. Fn1 -> Itgav+Itgb3 (ecm-receptor; KEGG: mmu04512)
8. Fn1 -> Itga2b+Itgb3 (ecm-receptor; KEGG: mmu04512)
9. Fn1 -> Itgav+Itgb6 (ecm-receptor; KEGG: mmu04512)
10. Fn1 -> Itgav+Itgb8 (ecm-receptor; KEGG: mmu04512)
11. Fn1 -> Cd44 (ecm-receptor; KEGG: mmu04512)
12. Fn1 -> Sdc1 (ecm-receptor; KEGG: mmu04512)
13. Fn1 -> Sdc4 (ecm-receptor; KEGG: mmu04512)

Ligand-side genes: Fn1 (Fibronectin)
Receptor genes: Cd44 (CD44 antigen); Itga2b (Integrin alpha-IIb); Itga3 (Integrin alpha-3); Itga4 (Integrin alpha-4); Itga5 (Integrin alpha-5); Itga8 (Integrin alpha-8); Itgav (Integrin alpha-V); Itgb1 (Integrin beta-1); Itgb3 (Integrin beta-3); Itgb6 (Integrin beta-6); Itgb7 (Integrin beta-7); Itgb8 (Integrin beta-8); Sdc1 (Syndecan-1); Sdc4 (Syndecan-4)